Receptor: INS
Organism: Homo sapiens
Protein name: Insulin

Ligands in cell-cell communication lists:
1. GPC4 (Glypican-4): listed by OmniPath ligrecextra; stimulation
2. IDE (Insulin-degrading enzyme): listed by CellPhoneDB (via LIANA)